Rfxank (MGI:MGI:1333865)
Organism: Mus musculus
Type: Gene Ontology causal activity model

Annotated activities:
- Rfxank has histone deacetylase binding [direct assay: PMID 16236793]
- Rfxank acts causally upstream of or within Ras protein signal transduction [physical interaction: PMID 10329666]
- Rfxank acts causally upstream of or within positive regulation of transcription by RNA polymerase II [direct assay: PMID 16236793]
- Rfxank has protein binding [physical interaction: PMID 16236793]
Other statements:
- Rfxank (located in cytoplasm) [direct assay: PMID 10329666]
- Rfxank (located in nucleus) [direct assay: PMID 10329666]